Carzelesin (USAN/INN)
KEGG drug D03416

Properties
  Formula: C41H37ClN6O5
  Exact mass: 728.2514
  Mol weight: 729.22

Efficacy
  Antineoplastic

Targets
  DNA

Comment
  Duocarmycin synthesized analog

Cross-references
  CAS: 119813-10-4
  PubChem: 17397556
  LigandBox: D03416
  NIKKAJI: J486.448D
